cystathionine ketimine
Homo sapiens, Comparative Toxicogenomics Database, MeSH C038681

Effects on cell and tissue processes:
- 1-(5-Isoquinolinesulfonyl)-2-Methylpiperazine promotes the reaction [cystathionine ketimine promotes the reaction [[N-Formylmethionine Leucyl-Phenylalanine results in increased superoxide anion generation] which results in increased abundance of Superoxides]], in Neutrophils (PMID 10708546)
- cystathionine ketimine promotes the reaction [[N-Formylmethionine Leucyl-Phenylalanine results in increased superoxide anion generation] which results in increased abundance of Superoxides], in Neutrophils (PMID 10708546)
- Genistein inhibits the reaction [cystathionine ketimine promotes the reaction [[N-Formylmethionine Leucyl-Phenylalanine results in increased superoxide anion generation] which results in increased abundance of Superoxides]], in Neutrophils (PMID 10708546)
